Transferred to 2.7.11.2
EC 2.7.1.99
Class: Transferases > Transferring phosphorus-containing groups > Phosphotransferases with an alcohol group as acceptor

Comment
- Transferred entry: [pyruvate dehydrogenase (lipoamide)] kinase. Now EC 2.7.11.2, [pyruvate dehydrogenase (acetyl-transferring)] kinase

History
- EC 2.7.1.99 created 1978, deleted 2005
